MNXR102834: PIK4 18 0 20 4

Reaction: 1-Phosphatidyl-1D-myo-inositol 4-phosphate (homo sapiens, C18:0, C20:4) cytosol + ADP = Phosphatidylinositol (homo sapiens, C18:0, C20:4) cytosol + ATP
Not balanced or not checked.
Compounds:
- 1-Phosphatidyl-1D-myo-inositol 4-phosphate (homo sapiens, C18:0, C20:4) cytosol (MNXM147362; biggM:pail4p_hs_18_0_20_4)
- ADP (MNXM40333; chebi:456216), C10H12N5O10P2, charge -3, SMILES NC1=NC=NC2=C1N=CN2[C@@H]1O[C@H](COP(=O)([O-])OP(=O)([O-])[O-])[C@@H](O)[C@H]1O
- Phosphatidylinositol (homo sapiens, C18:0, C20:4) cytosol (MNXM147597; biggM:pail_hs_18_0_20_4)
- ATP (MNXM3; chebi:30616), C10H12N5O13P3, charge -4, SMILES NC1=NC=NC2=C1N=CN2[C@@H]1O[C@H](COP(=O)([O-])OP(=O)([O-])OP(=O)([O-])[O-])[C@@H](O)[C@H]1O

The same reaction in each source database:
- BiGG PIK4_18_0_20_4 (PIK4 18 0 20 4): ADP C10H12N5O10P2 + H+ + 1-Phosphatidyl-1D-myo-inositol 4-phosphate (homo sapiens, C18:0, C20:4) cytosol = ATP C10H12N5O13P3 + Phosphatidylinositol (homo sapiens, C18:0, C20:4) cytosol
